Compound: Curcumenol
KEGG compound C16942

## Properties
  Formula: C15H22O2
  Exact mass: 234.162
  Mol weight: 234.334

## Cross-references
  PubChem: 96023431
  ChEBI: 80811
  NIKKAJI: J1.002.201K
